Subunit: RAD51
Organism: Homo sapiens

Complexes listed under this subunit:
1. RAD51, FIGNL1 x6 [PDB; PDB:8r64]
2. BRCA2 x10, RAD51 x11 [PDB; PDB:1n0w, PDB:8pbc, PDB:8pbd, PDB:8uvw]
3. hRAD51C-hXRCC3 complex: XRCC2, RAD51 [CORUM, Compleat; PMID 15123651]
4. RAD51 x3 [PDB; PDB:8xbv, PDB:5nwl, PDB:5h1c, PDB:8xbx, PDB:8gyk, PDB:8xby, PDB:5jzc, PDB:7ejc]